# S-methyl-5'-thioadenosine phosphorylase
EC 2.4.2.28
Class: Transferases > Glycosyltransferases > Pentosyltransferases
Systematic name: S-methyl-5'-thioadenosine:phosphate S-methyl-5-thio-alpha-D-ribosyl-transferase
Also called: 5'-deoxy-5'-methylthioadenosine phosphorylase; MTA phosphorylase; MeSAdo phosphorylase; MeSAdo/Ado phosphorylase; methylthioadenosine phosphorylase; methylthioadenosine nucleoside phosphorylase; 5'-methylthioadenosine:phosphate methylthio-D-ribosyl-transferase; S-methyl-5-thioadenosine phosphorylase; S-methyl-5-thioadenosine:phosphate S-methyl-5-thio-alpha-D-ribosyl-transferase

[Reaction]
S-methyl-5'-thioadenosine + phosphate = adenine + S-methyl-5-thio-alpha-D-ribose 1-phosphate

[Reactions in KEGG]
5'-Methylthioadenosine + Orthophosphate <=> Adenine + S-Methyl-5-thio-D-ribose 1-phosphate (R01402)

[Substrates]
S-methyl-5'-thioadenosine; phosphate

[Products]
adenine; S-methyl-5-thio-alpha-D-ribose 1-phosphate

[Pathways]
Cysteine and methionine metabolism (map00270)
Metabolic pathways (map01100)

[Comment]
Also acts on 5'-deoxyadenosine and other analogues having 5'-deoxy groups.

[Orthologs]
purine-nucleoside/S-methyl-5'-thioadenosine phosphorylase / adenosine deaminase (LACC1, yfiH, K05810): human LACC1; E. coli yfiH
5'-methylthioadenosine phosphorylase (mtaP, MTAP, K00772): human MTAP; budding yeast MEU1

[History]
EC 2.4.2.28 created 1983

[References]
Carteni'-Farina M et al. 5'-Methylthioadenosine phosphorylase from Caldariella acidophila. Purification and properties. Eur J Biochem 101:317-24 (1979) PMID:118001
Garbers DL. Demonstration of 5'-methylthioadenosine phosphorylase activity in various rat tissues. Some properties of the enzyme from rat lung. Biochim Biophys Acta 523:82-93 (1978) PMID:415762
Pegg AE and Williams-Ashman HG. Phosphate-stimulated breakdown of 5'-methylthioadenosine by rat ventral prostate. Biochem J 115:241-7 (1969) PMID:5378381
